EC 2.7.1.87: streptomycin 3''-kinase

Reaction catalysed:
- streptomycin + ATP = streptomycin 3''-phosphate + ADP + H(+)
Other names: streptomycin 3''-phosphotransferase
Comments:
- Also phosphorylates dihydrostreptomycin, 3'-deoxydihydrostreptomycin and their 6-phosphates.
Class: Transferases (EC 2.-.-.-) > Transferring phosphorus-containing groups (EC 2.7.-.-) > Phosphotransferases with an alcohol group as acceptor (EC 2.7.1.-)
Rhea reactions: streptomycin + ATP = streptomycin 3''-phosphate + ADP + H(+) (RHEA:18377)

Swiss-Prot proteins (2 in 2 organisms):
- Klebsiella pneumoniae: str (P13082)
- Streptomyces griseus: aphE (P18150)
